Operon: aroG
Organism: Escherichia coli K-12 MG1655
Source: RegulonDB 14.5
Location: 785633-786685, forward strand
Promoter sequences: the transcription start is the capital letter

Genes in order:
1. aroG (b0754): 3-deoxy-7-phosphoheptulonate synthase, Phe-sensitive

Transcription units:
- aroG, from promoter aroGp (sigma70), start -42 from aroG, sequence taatccgttcatagtgtaaaaccccgtttacacattctgacggaagatatagattggaagTattgcattcactaagataag; activated by CpxR-phosphorylated; repressed by TyrR-L-phenylalanine; ends at a mapped terminator. Weak evidence, PMID 1970563, 783117, 9023954, 2861143, 30810277, 4884590.
